MNXR157039: Modeling: exchange reaction, photon absorption (460nm-480nm)

Reaction: Photon (460nm-480nm) (MNXM1093984) [side 1] = Photon (460nm-480nm) (MNXM1093984) [side 2]
Mass and charge balanced. Transport between compartments.
Compounds:
- Photon (460nm-480nm) (MNXM1093984; biggM:photon470)

The same reaction in each source database:
- BiGG EX_photon470_e (Modeling: exchange reaction, photon absorption (460nm-480nm)): Photon (460nm-480nm) [model boundary] = Photon (460nm-480nm) [extracellular]
